Caption: Dotted lines reflect newly proposed processes or cellular locations; these include the nuclear or cytosolic degradation of nuclear translation products, the contribution of immunoribosomes to DRiPs, the uncertainty about the requirement of the 19 S regulatory particle of the proteasome in DRiP generation, or the initial location of MHC class I/peptide clustering, which is experimentally detected, first in the Golgi Complex, but which likely occurs earlier in the secretory pathway. Noncanonical ORFs include nonannotated, small ORFs; uORFs; as well as ORFs using non-AUG start codons. QC, Quality control.
Paper: Translating DRiPs: MHC class I immunosurveillance of pathogens and tumors. Luis C. Antón, et al. J Leukoc Biol. 2014 Apr;95(4):551-562. PMC3958739, F1
Pathway figure: E Pluribus Unum: the many potential sources of antigenic peptides
